Relations of Homo sapiens ARL10 in Comparative Toxicogenomics Database, through Pathway Commons
Gene-to-gene relations here were derived automatically, often by joining two papers through a shared chemical. They need not mean that one gene acts on the other.

ARL10 has its expression controlled by NOG [PMID 27188386].
ARL10 is affected by 17beta-estradiol [PMID 31614463]; acrylamide [PMID 32763439]; aristolochic acid A [PMID 33212167]; benzo[a]pyrene [PMID 27901495]; dioxygen [PMID 25596134]; dorsomorphin [PMID 27188386]; doxorubicin [PMID 29803840]; formaldehyde [PMID 27905399]; nickel sulfate [PMID 22714537]; ozone [PMID 35430440]; p-chloromercuribenzoic acid [PMID 26272509, 27188386]; sodium arsenite [PMID 22714537]; sunitinib [PMID 31533062]; testosterone [PMID 33359661]; triclosan [PMID 30510588]; valproic acid [PMID 23179753, 29154799].